MNXR196510: Heme O synthase

Reaction: Fe(II)-heme o (MNXM1107744) + diphosphate (MNXM11) + 3 H(+) (MNXM1) = farnesyl diphosphate (MNXM1363834) + heme b (MNXM249) + H2O (WATER)
Mass and charge balanced.
EC numbers: 2.5.1.-

The same reaction in each source database:
- BiGG HEMEOS (Heme O synthase): Heme O C49H56FeN4O5 + Diphosphate = Farnesyl diphosphate + H2O H2O + Protoheme C34H30FeN4O4
- BiGG HEMEOS_1 (Heme O synthase): H+ + Heme O C49H56FeN4O5 + Diphosphate = Farnesyl diphosphate + H2O H2O + Protoheme C34H30FeN4O4
- BiGG HEMEOSm (Heme O synthase mitochondrial): Heme O C49H56FeN4O5 + Diphosphate = Farnesyl diphosphate + H2O H2O + Protoheme C34H30FeN4O4
- BiGG HEMEOSm_1 (Heme o synthase (mitochondria)): H+ + Heme O C49H56FeN4O5 + Diphosphate = Farnesyl diphosphate + H2O H2O + Protoheme C34H30FeN4O4
